Pathway: lipopolysaccharide biosynthesis
Organism: Shewanella denitrificans (strain OS217 / ATCC BAA-1090 / DSM 15013)

Class: Bacterial outer membrane biogenesis

Member: 2-dehydro-3-deoxyphosphooctonate aldolase, gene kdsA (Sden_0925), UniProt Q12QR3, EC 2.5.1.55
  D-arabinose 5-phosphate + phosphoenolpyruvate + H2O = 3-deoxy-alpha-D-manno-2-octulosonate-8-phosphate + phosphate [RHEA:14053]
  Location: Cytoplasm
  Evidence for the pathway: by sequence model
Member: 8-amino-3,8-dideoxy-manno-octulosonate cytidylyltransferase, gene kdsB (Sden_2134), UniProt Q12MB0, EC 2.7.7.90
  8-amino-3,8-dideoxy-alpha-D-manno-octulosonate + CTP = CMP-8-amino-3,8-dideoxy-alpha-D-manno-oct-2-ulosonate + diphosphate [RHEA:49284]
  Location: Cytoplasm
  Function: Activates KDO8N (a required 8-carbon sugar) for incorporation into bacterial lipopolysaccharide in the Shewanella genus.
  Evidence for the pathway: by sequence model
